sodium arsenite (part 2 of 3)
Danio rerio, Comparative Toxicogenomics Database, MeSH C017947

- masp1, masp2, mat1a, mavs, mbd6, mbnl3, mbpb, mcamb, mcl1a, mcoln2, mcoln3b, mctp2b, mcu, mdga2a, mef2ca, mef2cb, megf10, meis2a, meis3, met, metap1, mettl24, mex3b, mfap4.1, mfng, mfsd2ab, mgat1b, mgat4b, mgll, mhc1zaa, mib2, mical1, micall2a, mid1ip1a, mid1ip1l, mid2, mideasa, miox, mknk2a, mknk2b, mllt1b, mlycd, mmd, mmp11b, mmp14b, mmp15a, mmp2, mmp23ba, mmp23bb, mmp25b, mmp30, mmrn2a, mn1b, mob2a, mocs1, mpdu1a, mpeg1.1, mpeg1.2, mpp7a, mpped2, mpped2a, mpx, msh4, msh5, mst1ra, mtcl2, mthfd1a, mthfsd, mtmr10, mtmr12, mtmr1b, mtus1a, mtx3, muc13a, muc5.1, muc5.2, mxc, mxd1, mxf, mxra8a, mxra8b, myh10, myh11a, myh6, myh7ba, myh7l, myha, myhc4, mylk4b, mylk5, myo15aa, myo18aa, myo18ab, myo1b, myo1ea, myo1hb, myo7aa, myo9ab, myo9b, myoc, myom1b, myorg, myzap, nampt2, nav2a, nav2b, ncam2b, ncf1, ncoa1, ncs1a, mt-nd2, mt-nd4, ndnf, ndrg2, ndrg4, ndst2a, ndst3, negr1, net1, neurl1aa, neurl1ab, nexmifa, nfe2l2a, nfia, nfil3-5, nfil3-6, nfkbiz, nherf1b, nherf4a, nhsl1b, nhsl2, niban1b, nid1a, nipal4, nipsnap2, nkain4, nkd3, nkpd1, nlgn4xb, nln, nme4, nocta, nos1, nos2a, notchl, npas2, npffr1l3, npr1b, npsn, nptna (PMID 29361514)
- nr0b1, nr0b2a, nr1d2a, nr1h3, nr1i2, nr2c2, nr3c2, nr4a1, nr5a2, nr5a5, nrarpa, nrarpb, nrbp2a, nrcama, nrros, nrxn1a, nrxn1b, nt5c1bb, nt5c2a, ntd5, ntn1a, nuak1a, nucks1a, nucks1b, nudt19, nudt4a, nudt4b, nudt7, nxn, oafa, oatx, oaz2a, obscnb, oclnb, ogfrl1, ogna, ogt.1, oit3, olfm1b, olfm2b, onecut2, onecutl, ormdl3, osbpl10b, osbpl2b, osbpl5, osbpl9, osgin2, osr1, oxgr1a.1, oxr1b, p2rx7, p2ry13, p3h1, p4ha3, p4hb, pacsin3, pag1, pald1a, palm2akap2, pamr1b, pank1a, paplna, pappa2, paqr5b, paqr6, pard6a, pbrm1, pbx1a, pbx1b, pcdh12, pcdh15b, pcdh17, pcdh18a, pcif1, pck2, pcnx1, pcolceb, pcsk5b, pcxb, pdcd4a, pde1a, pde4cb, pde4d, pde5ab, pdgfba, pdgfbb, pdia5, pdk2a, pdk2b, pdp1, pdzd2, pdzrn3a, pecam1a, peli2, pex1, pex2, pex5, pfkfb2b, pfklb, pfn1, pgam1a, pgbd5, pgfb, pglyrp2, phactr2, phex, phf2, phka2, phldb2b, phospho1, phospho2, phyh, phyhd1, phykpl, pid1, pik3ip1, pik3r2, pik3r6a, pim1, pim2, pip4k2aa, pipox, piwil1, pkn1a, pkp3a, pla1a, pla2g12b, pla2g1b, plac8l1, plagl2, plcd3a, plcd3b, plcg2, plch2b, plekha5, plekha7a, plekhf1, plekhg2, plekhg5a, plekhg6, plekhs1.1, plg, plk2a, plk2b, plp1b, plpp3, pls3, plscr3b, pltp (PMID 29361514)
- plvapb, plxna3, plxna4, plxnc1, pmaip1, pmp22a, pmp22b, pnp4a, pnpla2, pnpla7b, pnpo, pnrc2, podxl, pof1b, pon2, ponzr1, ponzr5, popdc2, popdc3, postna, pou2f2a, pou6f1, pparda, pparg, ppfibp1a, ppfibp2b, ppl, ppm1ab, ppm1da, ppm1nb, ppp1r13l, ppp1r14ba, ppp1r14bb, ppp1r14c, ppp1r3ca, ppp1r3da, ppp1r3db, ppp1r9alb, ppp1r9ba, ppp2r3a, ppp2r5cb, ppp3r1a, prdm1b, prex1, prf1.5, prg4b, prickle1b, prickle2b, prkab1a, prkacab, prkag2a, prkag2b, prkcaa, prkcba, prkcbb, prkcda, prkcea, prkcha, prkd2, prkg1b, proca, prom2, pros1, prox1a, prozb, prr12b, prr14, prr5a, prr7, prtfdc1b, prxl2c, psd2, psda, ptch2, pter, ptgdsa, ptgdsb.1, ptgir, ptgr2, ptgs2b, pth3r, ptk7a, ptmaa, ptpn3, ptpn4b, ptprb, PTPRD, ptprja, ptprk, pts, pttg1ipa, pvalb8, pxdn, pycard, pygb, pygmb, pyroxd2, qkia, qpct, qser1, qsox1, rab11fip3, rab11fip4a, rab11fip4b, rab25a, rab3da, rabep2, rabgap1, rabgap1l2, rac3b, rag1, ramp2, rapgef2b, rapgef3, raph1a, rasal3, rasd1, rassf3, rassf4a, rassf6, rbfox2, rbfox3a, rbp2a, rbp2b, rbp4, rbp5, rbpms2b, rca2.2, rdh1, rdh10a, rdh12, rdh8a, reck, reep2, reep3a, reps2, rereb, retsatl, rev3l, rflna, rfng, rgl1, rgl2, rgs12b, rgs18, rgs2, rgs3a, rgs3b, rgs4, rgs5b (PMID 29361514)
- rgs6, rhag, rhbg, rhobtb2b, rhogd, rhoua, rilp, rin2a, rltgr, rmdn2, rnasel3, rnaset2l, rnd1a, rnd1b, rnf130, rnf144ab, RNF150, rnf34a, rnf44, robo3, rock2a, ror2, rorb, rorca, rpia, rprd2b, rps6ka1, rrbp1b, rreb1b, rtn1a, rufy2, rundc3b, runx1t1, runx3, rxraa, rxrgb, ryr2b, s100u, samd11, samd1a, sardh, sash1a, sat1a.1, sat1b, scarf1, sc:d189, scel, schip1, scinlb, scp2a, scpp1, scube1, scube2, sdk1a, sdr42e2, sec14l7, sec61a1a, sec61a1b, selenop, selenop2, selenow1, sema3g, sema3fb, sema4ba, sema4bb, sema4c, sema4d, sema4ga, sema4gb, sema5a, sema6a, sema6bb, sema6cb, septin12, serinc5, serpina1, serpina1l, serpina7, serpinc1, serpine2, serpinf1, serpinf2a, serpinf2b, serping1, sesn1, sfmbt1, sfrp1b, sfrp2, sfrp5, sftpbb, sfxn5b, sgip1a, sgk2a, sgsm1b, sh2d3a, sh2d3ca, sh3bgrl, sh3bgrl2, sh3gl2a, sh3gl3b, sh3kbp1, sh3pxd2aa, sh3tc2, shbg, shc2, shda, shdb, she, sik1, sinhcaf, sinhcafl, sirt3, skia, slc12a4, slc12a7b, slc13a2, slc13a4, slc13a5a, slc15a2, slc16a12a, slc16a1b, slc16a5a, slc16a6a, slc16a7, slc17a5, slc18a2, slc19a3a, slc1a2b, slc1a3a, slc1a4, slc20a1a, slc22a15, slc22a16, slc22a2, slc22a21, slc22a3, slc22a31, slc24a2b, slc25a17, slc25a1a, slc25a25a, slc25a28, slc25a29, slc25a32a, slc25a34, slc25a36a, slc25a39, slc25a42, slc25a47a, slc25a48 (PMID 29361514)
- slc26a3.2, slc27a2a, slc2a2, slc2a3a, slc2a5, slc2a6, slc35d2, slc35f1, slc35h1, slc37a4a, slc38a4, slc38a5b, slc3a2a, slc41a2a, slc43a1b, slc43a2a, slc43a2b, slc43a3a, slc44a1b, slc44a2, slc44a5b, slc4a4a, slc50a1, slc52a2, slc5a6a, slc5a8, slc6a16a, slc6a2, slc6a22.1, slc6a22.2, slc6a4a, slc6a6b, slc6a9, slc7a1a, slc7a2, slc7a6, slc7a8a, slc8a1a, slc9a7, slco1d1, slco2a1, slco2b1, slit1a, slit3, slitrk4, smarca1, smim14, smpx, snai1a, snap91a, sncb, sned1, snrka, snx22, soat1, soat2, socs1a, socs2, socs3b, sorbs2b, sord, sort1a, sort1b, sostdc1a, soul2, soul5, sowahab, sox13, sox18, sox2, sox4b, sox5, sox6, sox9a, sp4, sp8a, sparc, spata13, spata22, spega, spi1a, spink2.1, spint2, spock3, spon1b, spred2a, spry2, spsb3a, src, srd5a1, srgap3, srsf5a, ssuh2rs1, ssuh2.1, st3gal8, st6gal2a, st6galnac1.1, st8sia6, stag1a, stap2b, stard8, stard9, stat2, stat4, stbd1, stc2a, stc2b, steap4, stim1b, stk17al, stk24a, stk25a, stom, stox1, stra6, strbp, stx11b.1, stx1a, stxbp6, styk1b, sulf1, sult1st3, sult1st4, sult1st6, sult3st2, sult3st3, sult3st4, sult5a1, svila, swap70a, syde2, syn1, syne1b, syngr2b, synj2bp, synpo2lb, tada2b, taok3a, tat, tbc1d12a, tbc1d24, tbc1d30, tbc1d4, tbc1d8b, tbcelb, tbx2b, tcea2, tcea3, tcf12, tcf7l1b (PMID 29361514)
- tcimb, tdh, tdo2a, tdo2b, tead1b, tecta, tek, tenm4, terb2, tesk2, tfap2a, tfap2c, tfcp2l1, tgfbi, tgfbr1a, tgfbr2b, tgfbr3, thbd, thbs3b, thbs4b, thrab, thrap3b, thsd1, tial1, tiam1a, tie1, timp2a, tlcd4a, tlcd4b, meak7, tle2b, tll1, tlr5a, tlr5b, tm7sf2, tmcc3, tmeff2b, tmem106c, tmem110l, tmem131l, tmem176l.3b, tmem176l.4, tmem200ca, tmem204, tmem243a, tmem26a, tmem35a, tmem37, tmem39b, tmem54b, tmem67, tmem86b, tmem88a, tmem97, tmsb1, tmt1a.1, tmtc1, tmtc2b, tnfaip8l1, tnfsf10, tnikb, tnks1bp1, tnrc6c1, tnrc6c2, tob1a, tob1b, tp53i11b, tp73, tpbg1b, tpi1b, tppp, trim45, trim69, trim9, triob, trip6, trnau1apb, trpc6a, trpm5, trpm7, tspan13a, tspan18b, tspan4b, tspan7, tspeara, ttc39c, ttc7a, ttll10, ttpa, ttr, ttyh2, tuba2, tuba7l, tymp, tyrp1b, ubald1a, ubl3b, ubr1, uck1, UCMA, ucmab, ucp1, ugl, ugt1b1, ugt1b5, ugt1b7, ugt2a5, ugt2b6, ugt5b1, ugt5b2, ugt5b3, ugt5b4, ugt5b5, ugt5e1, unc119a1, unc93b1, unkl, unm_sa911, upb1, upp1, upp2, urgcp, uroc1, ushbp1, vamp5, vasna, vasnb, vat1, vcam1b, vcana, vdra, vegfab, vegfba, vgll4l, vipr2, vldlr, vmo1b, vsir, vtna, vwa1, wasa, wasf3b, wdr62, wfikkn2a, wipf1b, wnk4b, xdh, xirp2a, xylb, ypel1 (PMID 29361514)
- ypel3, yrk, zar1, zbtb16b, zbtb4, zbtb7b, zdhhc3a, zdhhc8b, zdhhc9, zeb2a, zfhx4, zfp36l1a, zfp36l1b, zfp36l2, zfyve21, zic3, zmym4.1, zmynd11, znf106a, znf1179, znf185, znf219, znf362a, znf366, znf395b, znf423, znf438, znf512, znf516, znf526, znf576.1, znf646, znf652, znf704, znf977, znrf1, zp3d.1, zp3d.2 (PMID 29361514)
- akt2, ass1, c3a.1, fn1a, foxo3b, nfkb2, notch1a, notch1b, pik3r1 (PMID 19590694)
- dlx2a, elavl3, gfap, igf2r, igfbp2a, igfbp5b, neurog1, shha (PMID 32531574)
- crhb, dio1, dio2, thraa, thrb, tshba (PMID 26057477)
- bdnf, drd1b, entpd2a.2, entpd2b, maoa (PMID 37164085)
- brca2, crot, hmgcs1, wee1 (PMID 24176670)
- dbpa, fabp10a, pgm1 (PMID 38446164)
- il1b, MX1, TNF (PMID 17400579)
- jun, tp53 (PMID 30098560)
- ascl1a (PMID 30671985)
- gdf3 (PMID 26537450)

Sodium arsenite affects the expression of mRNA:
- a2m1, abca3b, actb1, alk, ano10a, apoa4b.1, apoba, ass1, c4b, c9, ca2, cadm3, calcoco1a, cdh2, celf2, ces2a, CFHR1, coro1b, coro1ca, csnk1da, CTSV, CTSW, dohh, elavl4, ell2, epas1b, FOXO3, gbp1, hnrnpca, HOXC13, macroh2a2, mix23, mrpl12, ngdn, noc4l, notch2, nova1, NRARP, orc2, p2ry11, p4ha1b, pcxb, plg, polr1h, pora, pygb, qtrt1, rab5b, rnf13, rpf2, sgcb, slc15a4, slc43a2a, slc7a7, snrnp70, SORT1, tcf12, TCIRG1, tcn2, tcp11l2, TCTN3, TRIM42, ttll4, utp15, vdac2, wdr75, wnk1b, yars2, zmynd8, znhit3 (PMID 19590694)
- pax2a, pax6a, shha, six3b (PMID 30671985)
- fabp3 (PMID 24176670)
- gsto2 (PMID 38446164)
- nfe2l2a (PMID 30098560)

Sodium arsenite results in increased expression of protein:
- apoa2, ckmt1, col1a1a, col1a1b, cpb1, eif4h, epdl2, fabp2, rpl18, rplp1, tpm3 (PMID 23570992)
- gh1 (PMID 32531574)
- TNF (PMID 36107303)

Sodium arsenite results in decreased expression of protein:
- cyp2p6, ephx2, gstm.1, hsdl2, mthfd2, pabpc1a, ran, rpsa, scp2a, uqcrc1 (PMID 23570992)

Sodium arsenite results in decreased activity of protein:
- ache (PMID 36587726)

Sodium arsenite results in increased activity of protein:
- cat (PMID 30098560)

Interactions in context:
- NFE2L2A protein affects the reaction [sodium arsenite results in increased expression of ABCC2 mRNA] (PMID 27306194)
- [lead acetate co-treated with sodium arsenite] results in decreased activity of ACHE protein (PMID 38668505)
- [lead acetate co-treated with sodium arsenite] results in decreased expression of ACHE mRNA (PMID 38668505)
- [sodium arsenite results in increased abundance of Arsenic] which results in increased expression of ARFGAP1 mRNA (PMID 33147493)
- AS3MT protein results in increased methylation of sodium arsenite (PMID 22575231)
- [AS3MT protein results in increased methylation of sodium arsenite] which results in increased abundance of Cacodylic Acid (PMID 22575231)
- [AS3MT protein results in increased methylation of sodium arsenite] which results in increased abundance of monomethylarsonic acid (PMID 22575231)
- [AS3MT protein results in increased methylation of sodium arsenite] which results in increased abundance of monomethylarsonous acid (PMID 22575231)
- [sodium arsenite co-treated with Ethanol] results in decreased expression of AS3MT mRNA (PMID 29361514)
- [Sodium Selenite results in increased abundance of Selenium] inhibits the reaction [AS3MT protein results in increased methylation of sodium arsenite] (PMID 22575231)
- [sodium arsenite co-treated with Ethanol] results in increased expression of ATF6 mRNA (PMID 29361514)
- [sodium arsenite results in increased abundance of Arsenic] which results in increased expression of ATF6 mRNA (PMID 33147493)
- [sodium arsenite results in increased abundance of Arsenic] which results in decreased expression of CHAC1 mRNA (PMID 33147493)
- [sodium arsenite results in increased abundance of Arsenic] which results in increased expression of COPS5 mRNA (PMID 33147493)
- [sodium arsenite results in increased abundance of Arsenic] which results in decreased expression of CREB3L1 mRNA (PMID 33147493)
- [lead acetate co-treated with sodium arsenite] results in increased expression of CRH mRNA (PMID 38668505)
- [sodium arsenite results in increased abundance of Arsenic] which results in increased expression of CTSD mRNA (PMID 33147493)
- [sodium arsenite results in increased abundance of Arsenic] which results in decreased expression of CYP19A1A mRNA (PMID 38668525)
- [sodium arsenite results in increased abundance of Arsenic] which results in decreased expression of CYP19A1B mRNA (PMID 38668525)
- [sodium arsenite results in increased abundance of Arsenic] which results in increased expression of DAXX mRNA (PMID 33147493)
- [sodium arsenite co-treated with Ethanol] results in increased expression of DDIT3 mRNA (PMID 29361514)
- [sodium arsenite results in increased abundance of Arsenic] which results in increased expression of DDIT3 mRNA (PMID 33147493)
- [sodium arsenite results in increased abundance of Arsenic] which results in increased expression of DERL1 mRNA (PMID 33147493)
- [sodium arsenite results in increased abundance of Arsenic] which results in increased expression of DNAJB12A mRNA (PMID 33147493)
- [sodium arsenite results in increased abundance of Arsenic] which results in increased expression of DNAJC10 mRNA (PMID 33147493)
- [sodium arsenite results in increased abundance of Arsenic] which results in decreased expression of ECPAS mRNA (PMID 33147493)
- [sodium arsenite results in increased abundance of Arsenic] which results in increased expression of EDEM1 mRNA (PMID 33147493)
- [sodium arsenite results in increased abundance of Arsenic] which results in decreased expression of EGR1 mRNA (PMID 38461670)
- [sodium arsenite results in increased abundance of Arsenic] which results in decreased expression of EGR2A mRNA (PMID 38461670)
- [sodium arsenite results in increased abundance of Arsenic] which results in decreased expression of EGR3 mRNA (PMID 38461670)
- [lead acetate co-treated with sodium arsenite] results in decreased expression of ELAVL3 mRNA (PMID 38668505)
- [sodium arsenite results in increased abundance of Arsenic] which results in decreased expression of EP300B mRNA (PMID 33147493)
- [sodium arsenite results in increased abundance of Arsenic] which results in decreased expression of EPGN mRNA (PMID 38461670)
- [sodium arsenite results in increased abundance of Arsenic] which results in increased expression of ERO1A mRNA (PMID 33147493)
- [sodium arsenite results in increased abundance of Arsenic] which results in decreased expression of ESR1 mRNA (PMID 38668525)
- [sodium arsenite results in increased abundance of Arsenic] which results in decreased expression of EXTL3 mRNA (PMID 33147493)
- [sodium arsenite results in increased abundance of Arsenic] which results in decreased expression of FLOT1A mRNA (PMID 33147493)
- [sodium arsenite results in increased abundance of Arsenic] which results in decreased expression of FOSAB mRNA (PMID 38461670)
- [sodium arsenite results in increased abundance of Arsenic] which results in decreased expression of FSHB mRNA (PMID 38668525)
- [sodium arsenite results in increased abundance of Arsenic] which results in decreased expression of FSHR mRNA (PMID 38668525)
- [lead acetate co-treated with sodium arsenite] results in increased expression of GAP43 mRNA (PMID 38668505)
- NFE2L2A protein affects the reaction [sodium arsenite results in increased expression of GCLC mRNA] (PMID 27306194)
- Folic Acid inhibits the reaction [sodium arsenite results in decreased expression of GDF3 mRNA] (PMID 26537450)
- [sodium arsenite results in increased abundance of Arsenic] which results in increased expression of GET3 mRNA (PMID 33147493)
- [lead acetate co-treated with sodium arsenite] results in decreased expression of GFAP mRNA (PMID 38668505)
- [sodium arsenite results in increased abundance of Arsenic] which results in decreased expression of GNRH2 mRNA (PMID 38668525)
- [sodium arsenite results in increased abundance of Arsenic] which results in decreased expression of GNRH3 mRNA (PMID 38668525)
- [sodium arsenite results in increased abundance of Arsenic] which results in increased expression of GSR mRNA (PMID 33147493)
- NFE2L2A protein affects the reaction [sodium arsenite results in increased expression of GSTP1 mRNA] (PMID 27306194)
- [sodium arsenite results in increased abundance of Arsenic] which results in increased expression of GSTP1 mRNA (PMID 33147493)
- [sodium arsenite results in increased abundance of Arsenic] which results in increased expression of GSTP2 mRNA (PMID 33147493)
- [Glyphosate co-treated with sodium arsenite] results in increased expression of HAVCR1 mRNA (PMID 32818823)
- [sodium arsenite results in increased abundance of Arsenic] which results in decreased expression of HSD17B3 mRNA (PMID 38668525)
- [sodium arsenite results in increased abundance of Arsenic] which results in increased expression of HSP70.3 mRNA (PMID 33147493)
- [sodium arsenite results in increased abundance of Arsenic] which results in increased expression of HSP90B1 mRNA (PMID 33147493)
- sodium arsenite promotes the reaction [Ethanol results in increased expression of HSPA5 mRNA] (PMID 29361514)
- [sodium arsenite results in increased abundance of Arsenic] which results in increased expression of HSPA5 mRNA (PMID 33147493)
- [sodium arsenite results in increased abundance of Arsenic] which results in increased expression of HSPE1 mRNA (PMID 33147493)
- [sodium arsenite results in increased abundance of Arsenic] which results in increased expression of HSPH1 mRNA (PMID 33147493)
- [Polystyrenes results in increased abundance of Microplastics analog] promotes the reaction [[sodium arsenite results in increased abundance of Arsenic] which results in increased expression of HTR1AA mRNA] (PMID 38135083)
- [sodium arsenite results in increased abundance of Arsenic] which results in increased expression of HTR1AA mRNA (PMID 38135083)
- [Polystyrenes results in increased abundance of Microplastics analog] promotes the reaction [[sodium arsenite results in increased abundance of Arsenic] which results in increased expression of HTR1AB mRNA] (PMID 38135083)
- [sodium arsenite results in increased abundance of Arsenic] which results in increased expression of HTR1AB mRNA (PMID 38135083)
- [Polystyrenes results in increased abundance of Microplastics analog] promotes the reaction [[sodium arsenite results in increased abundance of Arsenic] which results in decreased expression of HTR1B mRNA] (PMID 38135083)
- [sodium arsenite results in increased abundance of Arsenic] promotes the reaction [[Polystyrenes results in increased abundance of Microplastics analog] which results in decreased expression of HTR1B mRNA] (PMID 38135083)
- [sodium arsenite results in increased abundance of Arsenic] which results in decreased expression of HTR1B mRNA (PMID 38135083)
- [Polystyrenes results in increased abundance of Microplastics analog] promotes the reaction [[sodium arsenite results in increased abundance of Arsenic] which results in increased expression of HTR2C mRNA] (PMID 38135083)
- [sodium arsenite results in increased abundance of Arsenic] promotes the reaction [[Polystyrenes results in increased abundance of Microplastics analog] which results in increased expression of HTR2C mRNA] (PMID 38135083)
- [sodium arsenite results in increased abundance of Arsenic] which results in increased expression of HTR2C mRNA (PMID 38135083)
- [[sodium arsenite results in increased abundance of Arsenic] co-treated with [Polystyrenes results in increased abundance of Microplastics analog]] results in decreased expression of HTR4 mRNA (PMID 38135083)
- [sodium arsenite results in increased abundance of Arsenic] which results in increased expression of HYOU1 mRNA (PMID 33147493)
- [sodium arsenite results in increased abundance of Arsenic] which results in decreased expression of IER2B mRNA (PMID 38461670)
- [Zinc deficiency co-treated with sodium arsenite] results in decreased expression of INS mRNA (PMID 28837703)
- [sodium arsenite results in increased abundance of Arsenic] which results in decreased expression of JDP2B mRNA (PMID 38461670)
- [sodium arsenite results in increased abundance of Arsenic] which results in decreased expression of JUNBB mRNA (PMID 38461670)
- [sodium arsenite results in increased abundance of Arsenic] which results in decreased expression of JUND mRNA (PMID 38461670)
- [sodium arsenite results in increased abundance of Arsenic] which results in decreased expression of LHB mRNA (PMID 38668525)
- [sodium arsenite results in increased abundance of Arsenic] which results in decreased expression of LHCGR mRNA (PMID 38668525)
- [sodium arsenite results in increased abundance of Arsenic] which results in increased expression of LMNA mRNA (PMID 33147493)
- [lead acetate co-treated with sodium arsenite] results in decreased expression of MANF mRNA (PMID 38668505)
- Acetylcysteine inhibits the reaction [sodium arsenite results in increased expression of MAO mRNA] (PMID 36592900)
- [Polystyrenes results in increased abundance of Microplastics analog] promotes the reaction [[sodium arsenite results in increased abundance of Arsenic] which results in decreased activity of MAO protein] (PMID 38135083)
- [Polystyrenes results in increased abundance of Microplastics analog] promotes the reaction [[sodium arsenite results in increased abundance of Arsenic] which results in decreased expression of MAO mRNA] (PMID 38135083)
- [sodium arsenite results in increased abundance of Arsenic] promotes the reaction [[Polystyrenes results in increased abundance of Microplastics analog] which results in decreased expression of MAO mRNA] (PMID 38135083)
- [sodium arsenite results in increased abundance of Arsenic] which results in decreased activity of MAO protein (PMID 38135083)
- [sodium arsenite results in increased abundance of Arsenic] which results in decreased expression of MAO mRNA (PMID 38135083)
- [sodium arsenite results in increased abundance of Arsenic] which results in increased expression of MGST3B mRNA (PMID 33147493)
- NFE2L2A protein affects the reaction [sodium arsenite results in increased expression of PRDX1 mRNA] (PMID 27306194)
- NFE2L2A protein results in decreased susceptibility to sodium arsenite (PMID 27306194)
- [sodium arsenite results in increased abundance of Arsenic] which results in decreased expression of NFE2L2A mRNA (PMID 33147493)
- sulforaphane promotes the reaction [NFE2L2A protein results in decreased susceptibility to sodium arsenite] (PMID 27306194)
- [Zinc deficiency co-treated with sodium arsenite] results in decreased expression of NFE2L2A mRNA (PMID 28837703)
- [Zinc deficiency co-treated with sodium arsenite] results in decreased expression of NFE2L2B mRNA (PMID 28837703)
- [sodium arsenite results in increased abundance of Arsenic] which results in decreased expression of NIBAN1B mRNA (PMID 33147493)
- [lead acetate co-treated with sodium arsenite] results in decreased expression of NR4A2B mRNA (PMID 38668505)
- [sodium arsenite results in increased abundance of Arsenic] which results in decreased expression of NR5A2 mRNA (PMID 38668525)
- [Zinc deficiency co-treated with sodium arsenite] results in decreased expression of OGG1 mRNA (PMID 28837703)
- [sodium arsenite results in increased abundance of Arsenic] which results in decreased expression of P4HB mRNA (PMID 33147493)
- [Cadmium Chloride co-treated with sodium arsenite co-treated with Vanadium co-treated with lead chloride] results in increased expression of PAX2A mRNA (PMID 32818823)
- [Glyphosate co-treated with Cadmium Chloride co-treated with sodium arsenite co-treated with Vanadium co-treated with lead chloride] results in increased expression of PAX2A mRNA (PMID 32818823)
- [Glyphosate co-treated with sodium arsenite] results in increased expression of PAX2A mRNA (PMID 32818823)
- [Zinc deficiency co-treated with sodium arsenite] results in decreased expression of PAX4 mRNA (PMID 28837703)
- [lead acetate co-treated with sodium arsenite] results in decreased expression of PCDH18B mRNA (PMID 38668505)
- [sodium arsenite results in increased abundance of Arsenic] which results in increased expression of PDIA4 mRNA (PMID 33147493)
- [sodium arsenite results in increased abundance of Arsenic] which results in increased expression of PGD mRNA (PMID 33147493)
- [sodium arsenite results in increased abundance of Arsenic] which results in decreased expression of PIK3R1 mRNA (PMID 33147493)
- [lead acetate co-treated with sodium arsenite] results in decreased expression of POMC mRNA (PMID 38668505)
- [sodium arsenite results in increased abundance of Arsenic] which results in increased expression of PRDX1 mRNA (PMID 33147493)
- [sodium arsenite results in increased abundance of Arsenic] which results in increased expression of RCN3 mRNA (PMID 33147493)
- [sodium arsenite results in increased abundance of Arsenic] which results in increased expression of SDF2 mRNA (PMID 33147493)
- [sodium arsenite results in increased abundance of Arsenic] which results in decreased expression of SEC61A1B mRNA (PMID 33147493)
- [lead acetate co-treated with sodium arsenite] results in increased expression of SHHA mRNA (PMID 38668505)
- [sodium arsenite results in increased abundance of Arsenic] which results in decreased expression of SOCS3A mRNA (PMID 38461670)
- [sodium arsenite results in increased abundance of Arsenic] which results in decreased expression of SP8A mRNA (PMID 38461670)
- [sodium arsenite results in increased abundance of Arsenic] which results in increased expression of SQOR mRNA (PMID 33147493)
- [sodium arsenite results in increased abundance of Arsenic] which results in decreased expression of STX11B.1 mRNA (PMID 38461670)
- [lead acetate co-treated with sodium arsenite] results in decreased expression of SYN2A mRNA (PMID 38668505)
- [sodium arsenite results in increased abundance of Arsenic] which results in decreased expression of THBS4B mRNA (PMID 33147493)
